# Envudeucitinib hydrochloride (USAN)
KEGG drug D13124

## Properties
  Formula: C22H24N6O3. HCl
  Exact mass: 462.2053
  Mol weight: 456.92

## Efficacy
  Anti-inflammatory, Tyrosine kinase 2 inhibitor

## Targets
  TYK2

## Pathways of the targets
  Necroptosis (hsa04217)
  Toll-like receptor signaling pathway (hsa04620)
  NOD-like receptor signaling pathway (hsa04621)
  JAK-STAT signaling pathway (hsa04630)
  Th1 and Th2 cell differentiation (hsa04658)
  Th17 cell differentiation (hsa04659)

## Classification
  Target-based classification of drugs > Protein kinases > Non-receptor tyrosine kinases > JAK family > TYK2

## Comment
  Treatment of psoriasis and other immune-mediated inflammatory diseases
  Chemical structure group: DG03351

## Cross-references
  CAS: 3009133-87-0
  PubChem: 513757661
